HIV virus protein R
KEGG ortholog K22202
Symbol: vpr

[Pathways]
- Viral genome structure (map03230)
- Viral replication (map03240)
- Viral life cycle - HIV-1 (map03250)
- Virion - Human immunodeficiency virus (map03260)
- Human immunodeficiency virus 1 infection (map05170)

[Networks]
- Human immunodeficiency virus 1 (HIV-1) (nt06161)
- TNF signaling (nt06516)
- CGAS-STING signaling (nt06520)
- Apoptosis (nt06524)
- HIV Vpu/Vif/Vpr to cGAS-STING signaling pathway (N00440)
- HIV Vpr/Nef/Tat to TNF-NFKB signaling pathway (N00443)
- HIV Vpr/Tat to TNF-JNK signaling pathway (N00447)
- HIV Vpr to intrinsic apoptotic pathway (N00453)
- HIV Vpr to intrinsic apoptotic pathway (N00454)
- HIV Vpr to CDC25-cell cycle G2M (N00456)
- HIV Vpr to cell cycle G2M (N00457)
- HIV Vpr to CDC25-cell cycle G2M (N00458)
- HIV Vpr to WEE1-cell cycle G2M (N00460)

[Functional classification]
- KEGG Orthology (KO) > Brite Hierarchies > Viral protein families > Viral proteins
- Viral proteins > ssRNA-RT viruses > Human immunodeficiency virus

[Cross-references]
- TC: 1.A.42.1

[References]
- Piller SC et al. Vpr protein of human immunodeficiency virus type 1 forms cation-selective channels in planar lipid bilayers. Proc Natl Acad Sci U S A 93:111-5 (1996) PMID:8552585
- Yan Y et al. HIV-1 Vpr increases HCV replication through VprBP in cell culture. Virus Res 223:153-60 (2016) doi:10.1016/j.virusres.2016.07.007
